MNXR202286: reaction in the MetaNetX namespace

Reaction: FMNH2 + (R)-N-acetyl-S-benzyl-L-cysteine sulfoxide + O2 = FMN + N-acetyl-S-hydroxy-L-cysteine + H(+) + benzaldehyde + H2O
Mass and charge balanced.
Compounds:
- FMNH2 (MNXM1107623; chebi:57618), C17H21N4O9P, charge -2, SMILES CC1=C(C)C=C2C(=C1)NC1=C(NC(=O)NC1=O)N2C[C@H](O)[C@H](O)[C@H](O)COP(=O)([O-])[O-]
- (R)-N-acetyl-S-benzyl-L-cysteine sulfoxide (MNXM1378758; chebi:194343), C12H14NO4S, charge -1, SMILES CC(=O)N[C@@H](C[S@+]([O-])CC1=CC=CC=C1)C(=O)[O-]
- O2 (MNXM735438; chebi:15379), O2, charge 0, SMILES O=O
- FMN (MNXM1364148; chebi:58210), C17H18N4O9P, charge -3, SMILES CC1=C(C)C=C2C(=C1)N=C1C(=O)[N-]C(=O)N=C1N2C[C@H](O)[C@H](O)[C@H](O)COP(=O)([O-])[O-]
- N-acetyl-S-hydroxy-L-cysteine (MNXM1378759; chebi:194344), C5H8NO4S, charge -1, SMILES CC(=O)N[C@@H](CSO)C(=O)[O-]
- H(+) (MNXM1; mnx:PROTON), H, charge 1, SMILES [H+]
- benzaldehyde (MNXM371; chebi:17169), C7H6O, charge 0, SMILES O=CC1=CC=CC=C1
- H2O (WATER; mnx:WATER), H2O, charge 0, SMILES [H]O[H]
EC numbers: 1.14.14

The same reaction in each source database:
- MetaCyc RXN-23602: (R)-N-acetyl-S-benzyl-L-cysteine sulfoxide + dioxygen + FMNH2 => N-acetyl-S-hydroxy-L-cysteine + benzaldehyde + H2O + FMN + H+
- Rhea 75527: (R)-N-acetyl-S-benzyl-L-cysteine sulfoxide + FMNH2 + O2 = N-acetyl-S-hydroxy-L-cysteine + benzaldehyde + FMN + H2O + H(+)
